Reaction: (3S,6R)-6-isopropenyl-3-methyloxepan-2-one (MNXM5373) + H2O (WATER) = (5S)-6-Hydroxy-5-isopropenyl-2-methylhexanoate (MNXM8454)
Mass and charge balanced.

The same reaction in each source database:
- KEGG: (3S,6S)-6-Isopropenyl-3-methyl-2-oxo-oxepanone + H2O <=> (5S)-6-Hydroxy-5-isopropenyl-2-methylhexanoate
- MetaCyc: (3S,6S)-6-isopropenyl-3-methyloxepan-2-one + H2O => (5S)-6-hydroxy-5-isopropenyl-2-methylhexanoate + H+
- ModelSEED: H2O + (3S,6S)-6-Isopropenyl-3-methyl-2-oxo-oxepanone = H+ + CPD-10072
- ModelSEED: H2O + (3S,6S)-6-Isopropenyl-3-methyl-2-oxo-oxepanone = H+ + (5S)-6-Hydroxy-5-isopropenyl-2-methylhexanoate

Names: monoterpene epsilon-lactone hydrolase; RXN-9432.c
EC numbers: 3.1.1.83 (monoterpene epsilon-lactone hydrolase)
Source identifiers: KEGG R06393, MetaCyc RXN-9432, ModelSEED rxn25564, ModelSEED rxn39708
MetaNetX MNXR149557
